PPA1
Organism: Homo sapiens

Complexes listed under this subunit:
1. PPA1 x4 [PDB; PDB:6c45, PDB:7cmo]